I-set domain containing
Organism: Homo sapiens
Source: HGNC, mainclass

Members (161):
ADAMTSL1, ADAMTSL3, ADGRA3, ADGRF5, ALPK2, ALPK3, BOC, BSG, CADM2, CD101, CDON, CEACAM20, CEACAM5, CHL1, CLMP, CNTN1, CNTN2, CNTN3, CNTN4, CNTN5, CNTN6, DCC, DSCAM, DSCAML1, EMB, FGFR1, FGFR2, FGFR3, FGFR4, FGFRL1, FLT1, FLT4, FSTL4, FSTL5, HEPACAM2, HMCN1, HMCN2, HSPG2, IGDCC3, IGDCC4, IGFBP7, IGFBPL1, IGFN1, IGSF10, IGSF11, IGSF22, IGSF5, IGSF9, IGSF9B, IL1R1
IL1RAPL1, IL1RL1, ISLR, JAM2, KALRN, KAZALD1, KDR, KIRREL1, KIRREL2, KIRREL3, L1CAM, LINGO1, LINGO2, LINGO3, LINGO4, LRFN1, LRFN2, LRFN3, LRFN4, LRFN5, LRIG1, LRIG2, LRIG3, LRIT1, LRIT2, LRIT3, LRRC24, LRRC4, LRRC4B, LRRC4C, LRRN1, LRRN2, LRRN3, LSAMP, MAG, MDGA1, MDGA2, MERTK, MFAP3, MFAP3L, MUSK, MXRA5, MYBPC1, MYBPC2, MYBPC3, MYBPH, MYBPHL, MYLK, MYOM1, MYOM2
MYOM3, MYOT, MYPN, NCAM1, NCAM2, NECTIN3, NEGR1, NEO1, NEXN, NFASC, NPTN, NRCAM, NRG1, NRG2, NTM, NTRK2, NTRK3, OBSCN, OBSL1, OPCML, PALLD, PAPLN, PDGFRA, PDGFRB, PDGFRL, PRTG, PTK7, PTPRD, PTPRF, PTPRM, PTPRS, PXDN, PXDNL, ROBO1, ROBO2, ROBO3, ROBO4, ROR1, ROR2, SDK1, SDK2, SEMA3C, SIGLEC1, SIGLEC11, SIGLEC12, SIGLEC16, SIGLEC6, SPEG, TMIGD1, TRIO
TTN, TYRO3, UNC5A, UNC5B, UNC5C, UNC5D, VCAM1, VSIG10, VSIG2, WFIKKN1, WFIKKN2